# Unesblin (USAN)
KEGG drug D11889

Properties
* Formula: C19H13F5N6
* Exact mass: 420.1122
* Mol weight: 420.34

Efficacy
* Antineoplastic

Targets
* BMI1

Pathways of the targets
* Signaling pathways regulating pluripotency of stem cells (hsa04550)
* Transcriptional misregulation in cancer (hsa05202)

Classification
* Target-based classification of drugs > Not elsewhere classified > Cellular process > Chromatin > BMI1

Cross-references
* CAS: 1610964-64-1
* PubChem: 497620302
* PDB-CCD: SOZ[PDBj]
